Gene cluster studied by experiment.
Organism: Prevotella sp. Sc00044
Genome: JX424627, 4542-17611
Loci: AGH14097.1-AGH14104.1
Evidence: fosmid library screen, sequence homology analysis
PMID: 24448980

Genes in order:

AGH14097.1, 1-2166 (-): CAZyme, GH31_3
AGH14098.1, 2407-4065 (+): CAZyme, GH5_4
AGH14099.1, 4100-5377 (-): CAZyme, GH26
AGH14100.1, 5374-5769 (-): hypothetical protein
AGH14101.1, 5855-7687 (-): hypothetical protein
AGH14102.1, 7704-9083 (-): hypothetical protein
AGH14103.1, 9103-10845 (-): SusD
AGH14104.1, 10884-13070 (-): transporter, TC 1.B.14.6.1

This is cellulose degradation locus of Prevotella sp. Sc00044 (PUL0242).